Vutrisiran (USAN/INN)
KEGG drug D11917

[Properties]
- Formula: C530H715F9N171O323P43S6
- Exact mass: 16336.1678
- Mol weight: 16344.56
- Type: RNA interference (RNAi) drug

[Efficacy]
- Gene expression regulator

[Targets]
- TTR (mRNA)

[Pathways of the targets]
- Thyroid hormone synthesis (hsa04918)

[Classification]
- Anatomical Therapeutic Chemical (ATC) classification > N NERVOUS SYSTEM > N07 OTHER NERVOUS SYSTEM DRUGS > N07X OTHER NERVOUS SYSTEM DRUGS > N07XX Other nervous system drugs > N07XX18 Vutrisiran
- Target-based classification of drugs > Transporters > Other transporters > Others > TTR

[Comment]
- Treatment of transthyretin (TTR)-mediated amyloidosis (ATTR amyloidosis)
- ATC code: N07XX18
- Chemical structure group: DG03127
- Product (DG03127): D11916<JP/US>

[Cross-references]
- CAS: 1867157-35-4
- PubChem: 497620330
